Pathway figure: TLR2/1 signaling cascade and respective regulatory nodes
Paper: Toll-Like Receptor 2 Signaling and Current Approaches for Therapeutic Modulation in Synucleinopathies. Ian F. Caplan, et al. Front Pharmacol. 2018;9:417. PMC5945810, F1
Automatic matches of the figure's words to Homo sapiens gene names (unchecked): TIRAP, MYD88, IRAK4, IRAK1, IRAK2, TRAF6, TAB2, TAB1, TLR2, IL1B
Automatic matches of the figure's words to Mus musculus gene names (unchecked): Tirap, Myd88, Irak4, Irak1, Irak2, Traf6, Tab2, Tab1, Tlr2

Caption: The TLR2/1 signaling cascade and respective regulatory nodes. αSyn binding to the TLR2/1 heterodimer leads to a MyD88-dependent response that stimulates the kinase activity of the IRAK complex. The IRAK complex in turn activates TRAF6 K63-linked auto-ubiquitination, which subsequently leads to the release of the IKKs and activation of TAK1. The IKKs will designate IκBα for degradation and TAK1 will stimulate the MAPK pathway leading to the NF-κB, JNK, and p38 nuclear translocation to upregulate proinflammatory cytokines. There are several potential regulatory nodes and letters A-F represent those targets for intervention along the signaling pathway in order to impede pathogenesis.
